A lipid-related gene of Homo sapiens (LIPID MAPS Proteome Database).

EC Number: 1.1.1.64
Summary: This isoform of 17 beta-hydroxysteroid dehydrogenase is expressed predominantly in the testis and catalyzes the conversion of androstenedione to testosterone. It preferentially uses NADP as cofactor. Deficiency can result in male pseudohermaphroditism with gynecomastia. [provided by RefSeq, Jul 2008]
Catalytic Activity: Testosterone + NADP(+) = androst-4-ene-3,17- dione + NADPH.
Disease: Male pseudohermaphrodism with gynecomastia (MPH) [MIM
Function: Favors the reduction of androstenedione to testosterone. Uses NADPH while the two other EDH17B enzymes use NADH.
Pathway: Hormone biosynthesis; testosterone biosynthesis.
Similarity: Belongs to the short-chain dehydrogenases/reductases (SDR) family. 17-beta-HSD 3 subfamily.
Tissue Specificity: Testis.
KEGG pathways: Steroid hormone biosynthesis
Reactome pathways: Androgen biosynthesis; Synthesis of very long-chain fatty acyl-CoAs
GO function: testosterone 17-beta-dehydrogenase (NADP+) activity (IEA)
GO process: androgen biosynthetic process (TAS); male genitalia development (TAS); small molecule metabolic process (TAS); steroid metabolic process (TAS); testosterone biosynthetic process (IEA)
GO component: endoplasmic reticulum membrane (TAS); intracellular membrane-bounded organelle (TAS)
Domains: Glucose/ribitol dehydrogenase; NAD(P)-binding domain; Short-chain dehydrogenase/reductase SDR; Short-chain dehydrogenase/reductase, conserved site

The entry described above is HSD17B3, hydroxysteroid (17-beta) dehydrogenase 3 (Homo sapiens).